Organism: Halorhodospira halochloris (Ectothiorhodospira halochloris)

Sub-pathway: betaine from glycine
Step 1 of 3: Glycine/sarcosine N-methyltransferase, UniProt Q9KJ22, EC 2.1.1.156
  glycine + 2 S-adenosyl-L-methionine => N,N-dimethylglycine + 2 S-adenosyl-L-homocysteine + 2 H(+) [RHEA:32463] PMID:10896953, PMID:11319079
  glycine + S-adenosyl-L-methionine => sarcosine + S-adenosyl-L-homocysteine + H(+) [RHEA:19937] PMID:10896953, PMID:11319079
  sarcosine + S-adenosyl-L-methionine => N,N-dimethylglycine + S-adenosyl-L-homocysteine + H(+) [RHEA:15453] PMID:10896953, PMID:11319079
  Regulation: p-chloromercuribenzoic acid inhibits more than 95% of the GSMT activities on glycine and sarcosine, and S-adenosylhomocysteine (AdoHcy) inhibits completely GSMT activities.
  Function: Catalyzes the methylation of glycine and sarcosine to sarcosine and dimethylglycine, respectively, with S-adenosylmethionine (AdoMet) acting as the methyl donor (PubMed:10896953, PubMed:11319079). It has strict specificity for glycine and sarcosine as the methyl group acceptors (PubMed:11319079).
  Evidence for the pathway: curator inference (PMID:10896953)
Step 2 of 3: Sarcosine/dimethylglycine N-methyltransferase, UniProt Q9KJ21, EC 2.1.1.157
  sarcosine + 2 S-adenosyl-L-methionine => glycine betaine + 2 S-adenosyl-L-homocysteine + 2 H(+) [RHEA:32467] PMID:10896953, PMID:11319079
  sarcosine + S-adenosyl-L-methionine => N,N-dimethylglycine + S-adenosyl-L-homocysteine + H(+) [RHEA:15453] PMID:10896953, PMID:11319079
  N,N-dimethylglycine + S-adenosyl-L-methionine => glycine betaine + S-adenosyl-L-homocysteine + H(+) [RHEA:10072] PMID:10896953, PMID:11319079
  Regulation: p-chloromercuribenzoate acid inhibits 23% of the SDMT activities on sarcosine and dimethylglycine, and S-adenosylhomocysteine (AdoHcy) inhibits completely GSMT activities.
  Evidence for the pathway: curator inference (PMID:10896953)
Step 2 of 3: Glycine/sarcosine N-methyltransferase, UniProt Q9KJ22, EC 2.1.1.156
  glycine + 2 S-adenosyl-L-methionine => N,N-dimethylglycine + 2 S-adenosyl-L-homocysteine + 2 H(+) [RHEA:32463] PMID:10896953, PMID:11319079
  glycine + S-adenosyl-L-methionine => sarcosine + S-adenosyl-L-homocysteine + H(+) [RHEA:19937] PMID:10896953, PMID:11319079
  sarcosine + S-adenosyl-L-methionine => N,N-dimethylglycine + S-adenosyl-L-homocysteine + H(+) [RHEA:15453] PMID:10896953, PMID:11319079
  Regulation: p-chloromercuribenzoic acid inhibits more than 95% of the GSMT activities on glycine and sarcosine, and S-adenosylhomocysteine (AdoHcy) inhibits completely GSMT activities.
  Evidence for the pathway: curator inference (PMID:10896953)
Step 3 of 3: Sarcosine/dimethylglycine N-methyltransferase, UniProt Q9KJ21, EC 2.1.1.157
  sarcosine + 2 S-adenosyl-L-methionine => glycine betaine + 2 S-adenosyl-L-homocysteine + 2 H(+) [RHEA:32467] PMID:10896953, PMID:11319079
  sarcosine + S-adenosyl-L-methionine => N,N-dimethylglycine + S-adenosyl-L-homocysteine + H(+) [RHEA:15453] PMID:10896953, PMID:11319079
  N,N-dimethylglycine + S-adenosyl-L-methionine => glycine betaine + S-adenosyl-L-homocysteine + H(+) [RHEA:10072] PMID:10896953, PMID:11319079
  Regulation: p-chloromercuribenzoate acid inhibits 23% of the SDMT activities on sarcosine and dimethylglycine, and S-adenosylhomocysteine (AdoHcy) inhibits completely GSMT activities.
  Function: Catalyzes the methylation of sarcosine and dimethylglycine to dimethylglycine and betaine, respectively, with S-adenosylmethionine (AdoMet) acting as the methyl donor (PubMed:10896953, PubMed:11319079). It has strict specificity for sarcosine and dimethylglycine as the methyl group acceptors (PubMed:11319079).
  Evidence for the pathway: curator inference (PMID:10896953)

Pathway: betaine biosynthesis via glycine pathway (amine and polyamine biosynthesis) in Halorhodospira halochloris (Ectothiorhodospira halochloris).
